# preQ1-II regulon

Organism: Lactobacillus casei ATCC 334
Source: RegPrecise 3
Regulator type: RNA regulatory element
Size: 1 genes in 1 operons
Method: comparative genomics reconstruction; positions are relative to the first gene's start codon

Regulated operons:
Operon queT
  Element: AACACCAAAACTGAA... at -97 (score 56.6)
  queT (LSEI_2056): Substrate-specific component QueT (COG4708) of predicted queuosine-regulated ECF transporter

Biological process: Queuosine biosynthesis
Effector: Pre-queuosine
Regulator family: RF01054
Regulog: preQ1-II - Lactobacillaceae
